A KEGG ortholog group

Pathways:
Cholesterol metabolism (map04979)

Diseases:
Familial hypercholesterolemia (H00155)
Atherosclerosis (H02505)

Functional classification:
KEGG Orthology (KO) > Brite Hierarchies > Protein families: metabolism > Peptidases and inhibitors
KEGG Orthology (KO) > Brite Hierarchies > Protein families: genetic information processing > Chaperones and folding catalysts
Peptidases and inhibitors > Serine peptidases > Family S8: subtilisin family
Chaperones and folding catalysts > Intramolecular chaperones > Subtilisin family

The ortholog described above: proprotein convertase subtilisin/kexin type 9
KEGG ortholog K13050
Symbol: PCSK9
EC: 3.4.21.-

Genes in model organisms:
Homo sapiens (human): PCSK9
Mus musculus (house mouse): Pcsk9
Rattus norvegicus (rat): Pcsk9
Danio rerio (zebrafish): pcsk9

Cross-references:
GO: 0050750

References:
Ding K et al. Evidence for positive selection in the C-terminal domain of the cholesterol metabolism gene PCSK9 based on phylogenetic analysis in 14 primate species. PLoS One 2:e1098 (2007) doi:10.1371/journal.pone.0001098
Nassoury N et al. The cellular trafficking of the secretory proprotein convertase PCSK9 and its dependence on the LDLR. Traffic 8:718-32 (2007) doi:10.1111/j.1600-0854.2007.00562.x
